A KEGG ortholog group

Functional classification:
- KEGG Orthology (KO) > Brite Hierarchies > Protein families: signaling and cellular processes > Transporters
- Transporters > Major facilitator superfamily (MFS) > Organic acid transporters > Aromatic acid:H+ symporter (AAHS) family

This ortholog is MFS transporter, AAHS family, benzoate transport protein.
KEGG ortholog K05548
Symbol: benK

Genes in model organisms:
- Pseudomonas aeruginosa PAO1: PA4900

Cross-references:
- COG: COG2814
- TC: 2.A.1.15.5 2.A.1.15.7
